Curated chemical-gene interactions, Comparative Toxicogenomics Database (part 3 of 10)
Organism: Homo sapiens

- [the compound co-treated with 4-(5-benzo(1,3)dioxol-5-yl-4-pyridin-2-yl-1H-imidazol-2-yl)benzamide co-treated with FGF2 protein] results in decreased expression of DHCR24 protein (PMID 37664457)
- [the compound co-treated with 4-(5-benzo(1,3)dioxol-5-yl-4-pyridin-2-yl-1H-imidazol-2-yl)benzamide co-treated with EGF protein co-treated with FGF2 protein] results in increased expression of DHRS9 mRNA (PMID 34480604)
- [the compound co-treated with 4-(5-benzo(1,3)dioxol-5-yl-4-pyridin-2-yl-1H-imidazol-2-yl)benzamide co-treated with FGF2 protein] results in decreased expression of DHX36 protein (PMID 37664457)
- [the compound co-treated with 4-(5-benzo(1,3)dioxol-5-yl-4-pyridin-2-yl-1H-imidazol-2-yl)benzamide co-treated with FGF2 protein] results in decreased expression of DIDO1 protein (PMID 37664457)
- [the compound co-treated with 4-(5-benzo(1,3)dioxol-5-yl-4-pyridin-2-yl-1H-imidazol-2-yl)benzamide co-treated with FGF2 protein] results in decreased expression of DIS3 protein (PMID 37664457)
- [the compound co-treated with 4-(5-benzo(1,3)dioxol-5-yl-4-pyridin-2-yl-1H-imidazol-2-yl)benzamide co-treated with FGF2 protein] results in decreased expression of DKC1 protein (PMID 37664457)
- [the compound co-treated with 4-(5-benzo(1,3)dioxol-5-yl-4-pyridin-2-yl-1H-imidazol-2-yl)benzamide co-treated with FGF2 protein] results in decreased expression of DLAT protein (PMID 37664457)
- [the compound co-treated with 4-(5-benzo(1,3)dioxol-5-yl-4-pyridin-2-yl-1H-imidazol-2-yl)benzamide co-treated with FGF2 protein] results in increased expression of DNAH1 protein (PMID 37664457)
- [the compound co-treated with 4-(5-benzo(1,3)dioxol-5-yl-4-pyridin-2-yl-1H-imidazol-2-yl)benzamide co-treated with EGF protein co-treated with FGF2 protein] results in increased expression of DNAJB1 mRNA (PMID 34480604)
- [the compound co-treated with 4-(5-benzo(1,3)dioxol-5-yl-4-pyridin-2-yl-1H-imidazol-2-yl)benzamide co-treated with FGF2 protein] results in increased expression of DNAJB1 protein (PMID 37664457)
- [the compound co-treated with 4-(5-benzo(1,3)dioxol-5-yl-4-pyridin-2-yl-1H-imidazol-2-yl)benzamide co-treated with FGF2 protein] results in decreased expression of DNAJC3 protein (PMID 37664457)
- [the compound co-treated with 4-(5-benzo(1,3)dioxol-5-yl-4-pyridin-2-yl-1H-imidazol-2-yl)benzamide co-treated with FGF2 protein] results in increased expression of DNAJC9 protein (PMID 37664457)
- [the compound co-treated with 4-(5-benzo(1,3)dioxol-5-yl-4-pyridin-2-yl-1H-imidazol-2-yl)benzamide co-treated with FGF2 protein] results in decreased expression of DNMT1 protein (PMID 37664457)
- [the compound co-treated with 4-(5-benzo(1,3)dioxol-5-yl-4-pyridin-2-yl-1H-imidazol-2-yl)benzamide co-treated with FGF2 protein] results in decreased expression of DNMT3A protein (PMID 37664457)
- [the compound co-treated with 4-(5-benzo(1,3)dioxol-5-yl-4-pyridin-2-yl-1H-imidazol-2-yl)benzamide co-treated with FGF2 protein] results in decreased expression of DNMT3B protein (PMID 37664457)
- [the compound co-treated with 4-(5-benzo(1,3)dioxol-5-yl-4-pyridin-2-yl-1H-imidazol-2-yl)benzamide co-treated with FGF2 protein] results in increased expression of DNPH1 protein (PMID 37664457)
- [the compound co-treated with 4-(5-benzo(1,3)dioxol-5-yl-4-pyridin-2-yl-1H-imidazol-2-yl)benzamide co-treated with FGF2 protein] results in decreased expression of DNTTIP2 protein (PMID 37664457)
- [the compound co-treated with 4-(5-benzo(1,3)dioxol-5-yl-4-pyridin-2-yl-1H-imidazol-2-yl)benzamide co-treated with FGF2 protein] results in increased expression of DOCK7 protein (PMID 37664457)
- [the compound co-treated with 4-(5-benzo(1,3)dioxol-5-yl-4-pyridin-2-yl-1H-imidazol-2-yl)benzamide co-treated with FGF2 protein] results in decreased expression of DPPA4 protein (PMID 37664457)
- [the compound co-treated with 4-(5-benzo(1,3)dioxol-5-yl-4-pyridin-2-yl-1H-imidazol-2-yl)benzamide co-treated with FGF2 protein] results in increased expression of DPYSL2 protein (PMID 37664457)
- [the compound co-treated with 4-(5-benzo(1,3)dioxol-5-yl-4-pyridin-2-yl-1H-imidazol-2-yl)benzamide co-treated with FGF2 protein] results in increased expression of DPYSL4 protein (PMID 37664457)
- [the compound co-treated with 4-(5-benzo(1,3)dioxol-5-yl-4-pyridin-2-yl-1H-imidazol-2-yl)benzamide co-treated with FGF2 protein] results in increased expression of DPYSL5 protein (PMID 37664457)
- [the compound co-treated with 4-(5-benzo(1,3)dioxol-5-yl-4-pyridin-2-yl-1H-imidazol-2-yl)benzamide co-treated with FGF2 protein] results in increased expression of DR1 protein (PMID 37664457)
- [the compound co-treated with 4-(5-benzo(1,3)dioxol-5-yl-4-pyridin-2-yl-1H-imidazol-2-yl)benzamide co-treated with FGF2 protein] results in increased expression of DRAP1 protein (PMID 37664457)
- [the compound co-treated with 4-(5-benzo(1,3)dioxol-5-yl-4-pyridin-2-yl-1H-imidazol-2-yl)benzamide co-treated with FGF2 protein] results in decreased expression of DRG1 protein (PMID 37664457)
- [the compound co-treated with 4-(5-benzo(1,3)dioxol-5-yl-4-pyridin-2-yl-1H-imidazol-2-yl)benzamide co-treated with FGF2 protein] results in decreased expression of DSG2 protein (PMID 37664457)
- [the compound co-treated with 4-(5-benzo(1,3)dioxol-5-yl-4-pyridin-2-yl-1H-imidazol-2-yl)benzamide co-treated with FGF2 protein] results in increased expression of DTD1 protein (PMID 37664457)
- [the compound co-treated with 4-(5-benzo(1,3)dioxol-5-yl-4-pyridin-2-yl-1H-imidazol-2-yl)benzamide co-treated with FGF2 protein] results in increased expression of DTYMK protein (PMID 37664457)
- [the compound co-treated with 4-(5-benzo(1,3)dioxol-5-yl-4-pyridin-2-yl-1H-imidazol-2-yl)benzamide co-treated with FGF2 protein] results in decreased expression of DUT protein (PMID 37664457)
- [the compound co-treated with 4-(5-benzo(1,3)dioxol-5-yl-4-pyridin-2-yl-1H-imidazol-2-yl)benzamide co-treated with FGF2 protein] results in increased expression of DYNC1H1 protein (PMID 37664457)
- [the compound co-treated with 4-(5-benzo(1,3)dioxol-5-yl-4-pyridin-2-yl-1H-imidazol-2-yl)benzamide co-treated with FGF2 protein] results in increased expression of DYNC1I2 protein (PMID 37664457)
- [the compound co-treated with 4-(5-benzo(1,3)dioxol-5-yl-4-pyridin-2-yl-1H-imidazol-2-yl)benzamide co-treated with FGF2 protein] results in increased expression of DYNC1LI1 protein (PMID 37664457)
- [the compound co-treated with 4-(5-benzo(1,3)dioxol-5-yl-4-pyridin-2-yl-1H-imidazol-2-yl)benzamide co-treated with FGF2 protein] results in increased expression of DYNC1LI2 protein (PMID 37664457)
- [the compound co-treated with 4-(5-benzo(1,3)dioxol-5-yl-4-pyridin-2-yl-1H-imidazol-2-yl)benzamide co-treated with FGF2 protein] results in increased expression of DYNLL2 protein (PMID 37664457)
- [the compound co-treated with 4-(5-benzo(1,3)dioxol-5-yl-4-pyridin-2-yl-1H-imidazol-2-yl)benzamide co-treated with FGF2 protein] results in increased expression of DYNLT1 protein (PMID 37664457)
- [the compound co-treated with 4-(5-benzo(1,3)dioxol-5-yl-4-pyridin-2-yl-1H-imidazol-2-yl)benzamide co-treated with EGF protein co-treated with FGF2 protein] results in increased expression of EBF1 mRNA (PMID 34480604)
- [the compound co-treated with 4-(5-benzo(1,3)dioxol-5-yl-4-pyridin-2-yl-1H-imidazol-2-yl)benzamide co-treated with EGF protein co-treated with FGF2 protein] results in increased expression of EBF3 mRNA (PMID 34480604)
- [the compound co-treated with 4-(5-benzo(1,3)dioxol-5-yl-4-pyridin-2-yl-1H-imidazol-2-yl)benzamide co-treated with FGF2 protein] results in decreased expression of EBNA1BP2 protein (PMID 37664457)
- [the compound co-treated with 4-(5-benzo(1,3)dioxol-5-yl-4-pyridin-2-yl-1H-imidazol-2-yl)benzamide co-treated with FGF2 protein] results in decreased expression of EBP protein (PMID 37664457)
- [the compound co-treated with 4-(5-benzo(1,3)dioxol-5-yl-4-pyridin-2-yl-1H-imidazol-2-yl)benzamide co-treated with FGF2 protein] results in increased expression of ECHS1 protein (PMID 37664457)
- [the compound co-treated with 4-(5-benzo(1,3)dioxol-5-yl-4-pyridin-2-yl-1H-imidazol-2-yl)benzamide co-treated with FGF2 protein] results in increased expression of ECI1 protein (PMID 37664457)
- [the compound co-treated with 4-(5-benzo(1,3)dioxol-5-yl-4-pyridin-2-yl-1H-imidazol-2-yl)benzamide co-treated with FGF2 protein] results in decreased expression of ECPAS protein (PMID 37664457)
- [the compound co-treated with 4-(5-benzo(1,3)dioxol-5-yl-4-pyridin-2-yl-1H-imidazol-2-yl)benzamide co-treated with EGF protein co-treated with FGF2 protein] results in decreased expression of ECSCR mRNA (PMID 34480604)
- [the compound co-treated with 4-(5-benzo(1,3)dioxol-5-yl-4-pyridin-2-yl-1H-imidazol-2-yl)benzamide co-treated with FGF2 protein] results in decreased expression of EEF1B2 protein (PMID 37664457)
- [the compound co-treated with 4-(5-benzo(1,3)dioxol-5-yl-4-pyridin-2-yl-1H-imidazol-2-yl)benzamide co-treated with FGF2 protein] results in decreased expression of EEF1E1 protein (PMID 37664457)
- [the compound co-treated with 4-(5-benzo(1,3)dioxol-5-yl-4-pyridin-2-yl-1H-imidazol-2-yl)benzamide co-treated with FGF2 protein] results in decreased expression of EEF2 protein (PMID 37664457)
- [the compound co-treated with 4-(5-benzo(1,3)dioxol-5-yl-4-pyridin-2-yl-1H-imidazol-2-yl)benzamide co-treated with FGF2 protein] results in increased expression of EFNB1 protein (PMID 37664457)
- [the compound co-treated with 4-(5-benzo(1,3)dioxol-5-yl-4-pyridin-2-yl-1H-imidazol-2-yl)benzamide co-treated with EGF protein co-treated with FGF2 protein] results in decreased expression of ESRG mRNA (PMID 34480604)
- [the compound co-treated with 4-(5-benzo(1,3)dioxol-5-yl-4-pyridin-2-yl-1H-imidazol-2-yl)benzamide co-treated with EGF protein co-treated with FGF2 protein] results in decreased expression of FAH mRNA (PMID 34480604)
- [the compound co-treated with 4-(5-benzo(1,3)dioxol-5-yl-4-pyridin-2-yl-1H-imidazol-2-yl)benzamide co-treated with EGF protein co-treated with FGF2 protein] results in decreased expression of FLT1 mRNA (PMID 34480604)
- [the compound co-treated with 4-(5-benzo(1,3)dioxol-5-yl-4-pyridin-2-yl-1H-imidazol-2-yl)benzamide co-treated with EGF protein co-treated with FGF2 protein] results in decreased expression of GCLC mRNA (PMID 34480604)
- [the compound co-treated with 4-(5-benzo(1,3)dioxol-5-yl-4-pyridin-2-yl-1H-imidazol-2-yl)benzamide co-treated with EGF protein co-treated with FGF2 protein] results in decreased expression of GSTO1 mRNA (PMID 34480604)
- [the compound co-treated with 4-(5-benzo(1,3)dioxol-5-yl-4-pyridin-2-yl-1H-imidazol-2-yl)benzamide co-treated with EGF protein co-treated with FGF2 protein] results in decreased expression of GSTP1 mRNA (PMID 34480604)
- [the compound co-treated with 4-(5-benzo(1,3)dioxol-5-yl-4-pyridin-2-yl-1H-imidazol-2-yl)benzamide co-treated with EGF protein co-treated with FGF2 protein] results in decreased expression of H2BC14 mRNA (PMID 34480604)
- [the compound co-treated with 4-(5-benzo(1,3)dioxol-5-yl-4-pyridin-2-yl-1H-imidazol-2-yl)benzamide co-treated with EGF protein co-treated with FGF2 protein] results in decreased expression of HMOX1 mRNA (PMID 34480604)
- [the compound co-treated with 4-(5-benzo(1,3)dioxol-5-yl-4-pyridin-2-yl-1H-imidazol-2-yl)benzamide co-treated with EGF protein co-treated with FGF2 protein] results in decreased expression of LCK mRNA (PMID 34480604)
- [the compound co-treated with 4-(5-benzo(1,3)dioxol-5-yl-4-pyridin-2-yl-1H-imidazol-2-yl)benzamide co-treated with EGF protein co-treated with FGF2 protein] results in decreased expression of PLN mRNA (PMID 34480604)
- [the compound co-treated with 4-(5-benzo(1,3)dioxol-5-yl-4-pyridin-2-yl-1H-imidazol-2-yl)benzamide co-treated with EGF protein co-treated with FGF2 protein] results in decreased expression of POU5F1 mRNA (PMID 34480604)
- [the compound co-treated with 4-(5-benzo(1,3)dioxol-5-yl-4-pyridin-2-yl-1H-imidazol-2-yl)benzamide co-treated with EGF protein co-treated with FGF2 protein] results in decreased expression of SCARB1 mRNA (PMID 34480604)
- [the compound co-treated with 4-(5-benzo(1,3)dioxol-5-yl-4-pyridin-2-yl-1H-imidazol-2-yl)benzamide co-treated with EGF protein co-treated with FGF2 protein] results in decreased expression of SERPINA1 mRNA (PMID 34480604)
- [the compound co-treated with 4-(5-benzo(1,3)dioxol-5-yl-4-pyridin-2-yl-1H-imidazol-2-yl)benzamide co-treated with EGF protein co-treated with FGF2 protein] results in decreased expression of SFRP2 mRNA (PMID 34480604)
- [the compound co-treated with 4-(5-benzo(1,3)dioxol-5-yl-4-pyridin-2-yl-1H-imidazol-2-yl)benzamide co-treated with EGF protein co-treated with FGF2 protein] results in decreased expression of SPTSSB mRNA (PMID 34480604)
- [the compound co-treated with 4-(5-benzo(1,3)dioxol-5-yl-4-pyridin-2-yl-1H-imidazol-2-yl)benzamide co-treated with EGF protein co-treated with FGF2 protein] results in decreased expression of TTR mRNA (PMID 34480604)
- [the compound co-treated with 4-(5-benzo(1,3)dioxol-5-yl-4-pyridin-2-yl-1H-imidazol-2-yl)benzamide co-treated with EGF protein co-treated with FGF2 protein] results in increased expression of EGLN3 mRNA (PMID 34480604)
- [the compound co-treated with 4-(5-benzo(1,3)dioxol-5-yl-4-pyridin-2-yl-1H-imidazol-2-yl)benzamide co-treated with EGF protein co-treated with FGF2 protein] results in increased expression of ELAVL3 mRNA (PMID 34480604)
- [the compound co-treated with 4-(5-benzo(1,3)dioxol-5-yl-4-pyridin-2-yl-1H-imidazol-2-yl)benzamide co-treated with EGF protein co-treated with FGF2 protein] results in increased expression of ELAVL4 mRNA (PMID 34480604)
- [the compound co-treated with 4-(5-benzo(1,3)dioxol-5-yl-4-pyridin-2-yl-1H-imidazol-2-yl)benzamide co-treated with EGF protein co-treated with FGF2 protein] results in increased expression of EMX2 mRNA (PMID 34480604)
- [the compound co-treated with 4-(5-benzo(1,3)dioxol-5-yl-4-pyridin-2-yl-1H-imidazol-2-yl)benzamide co-treated with EGF protein co-treated with FGF2 protein] results in increased expression of FABP1 mRNA (PMID 34480604)
- [the compound co-treated with 4-(5-benzo(1,3)dioxol-5-yl-4-pyridin-2-yl-1H-imidazol-2-yl)benzamide co-treated with EGF protein co-treated with FGF2 protein] results in increased expression of FBXO32 mRNA (PMID 34480604)
- [the compound co-treated with 4-(5-benzo(1,3)dioxol-5-yl-4-pyridin-2-yl-1H-imidazol-2-yl)benzamide co-treated with EGF protein co-treated with FGF2 protein] results in increased expression of FGB mRNA (PMID 34480604)
- [the compound co-treated with 4-(5-benzo(1,3)dioxol-5-yl-4-pyridin-2-yl-1H-imidazol-2-yl)benzamide co-treated with EGF protein co-treated with FGF2 protein] results in increased expression of FGF7 mRNA (PMID 34480604)
- [the compound co-treated with 4-(5-benzo(1,3)dioxol-5-yl-4-pyridin-2-yl-1H-imidazol-2-yl)benzamide co-treated with EGF protein co-treated with FGF2 protein] results in increased expression of FGG mRNA (PMID 34480604)
- [the compound co-treated with 4-(5-benzo(1,3)dioxol-5-yl-4-pyridin-2-yl-1H-imidazol-2-yl)benzamide co-treated with EGF protein co-treated with FGF2 protein] results in increased expression of FLRT3 mRNA (PMID 34480604)
- [the compound co-treated with 4-(5-benzo(1,3)dioxol-5-yl-4-pyridin-2-yl-1H-imidazol-2-yl)benzamide co-treated with EGF protein co-treated with FGF2 protein] results in increased expression of FOXD3 mRNA (PMID 34480604)
- [the compound co-treated with 4-(5-benzo(1,3)dioxol-5-yl-4-pyridin-2-yl-1H-imidazol-2-yl)benzamide co-treated with EGF protein co-treated with FGF2 protein] results in increased expression of FOXG1 mRNA (PMID 34480604)
- [the compound co-treated with 4-(5-benzo(1,3)dioxol-5-yl-4-pyridin-2-yl-1H-imidazol-2-yl)benzamide co-treated with EGF protein co-treated with FGF2 protein] results in increased expression of GADD45A mRNA (PMID 34480604)
- [the compound co-treated with 4-(5-benzo(1,3)dioxol-5-yl-4-pyridin-2-yl-1H-imidazol-2-yl)benzamide co-treated with EGF protein co-treated with FGF2 protein] results in increased expression of GATA6 mRNA (PMID 34480604)
- [the compound co-treated with 4-(5-benzo(1,3)dioxol-5-yl-4-pyridin-2-yl-1H-imidazol-2-yl)benzamide co-treated with EGF protein co-treated with FGF2 protein] results in increased expression of GCLM mRNA (PMID 34480604)
- [the compound co-treated with 4-(5-benzo(1,3)dioxol-5-yl-4-pyridin-2-yl-1H-imidazol-2-yl)benzamide co-treated with EGF protein co-treated with FGF2 protein] results in increased expression of GPR183 mRNA (PMID 34480604)
- [the compound co-treated with 4-(5-benzo(1,3)dioxol-5-yl-4-pyridin-2-yl-1H-imidazol-2-yl)benzamide co-treated with EGF protein co-treated with FGF2 protein] results in increased expression of GPX2 mRNA (PMID 34480604)
- [the compound co-treated with 4-(5-benzo(1,3)dioxol-5-yl-4-pyridin-2-yl-1H-imidazol-2-yl)benzamide co-treated with EGF protein co-treated with FGF2 protein] results in increased expression of GRIA2 mRNA (PMID 34480604)
- [the compound co-treated with 4-(5-benzo(1,3)dioxol-5-yl-4-pyridin-2-yl-1H-imidazol-2-yl)benzamide co-treated with EGF protein co-treated with FGF2 protein] results in increased expression of GRIA3 mRNA (PMID 34480604)
- [the compound co-treated with 4-(5-benzo(1,3)dioxol-5-yl-4-pyridin-2-yl-1H-imidazol-2-yl)benzamide co-treated with EGF protein co-treated with FGF2 protein] results in increased expression of GSTA1 mRNA (PMID 34480604)
- [the compound co-treated with 4-(5-benzo(1,3)dioxol-5-yl-4-pyridin-2-yl-1H-imidazol-2-yl)benzamide co-treated with EGF protein co-treated with FGF2 protein] results in increased expression of GSTA2 mRNA (PMID 34480604)
- [the compound co-treated with 4-(5-benzo(1,3)dioxol-5-yl-4-pyridin-2-yl-1H-imidazol-2-yl)benzamide co-treated with EGF protein co-treated with FGF2 protein] results in increased expression of GUCY1A1 mRNA (PMID 34480604)
- [the compound co-treated with 4-(5-benzo(1,3)dioxol-5-yl-4-pyridin-2-yl-1H-imidazol-2-yl)benzamide co-treated with EGF protein co-treated with FGF2 protein] results in increased expression of HAND2 mRNA (PMID 34480604)
- [the compound co-treated with 4-(5-benzo(1,3)dioxol-5-yl-4-pyridin-2-yl-1H-imidazol-2-yl)benzamide co-treated with EGF protein co-treated with FGF2 protein] results in increased expression of HAVCR1 mRNA (PMID 34480604)
- [the compound co-treated with 4-(5-benzo(1,3)dioxol-5-yl-4-pyridin-2-yl-1H-imidazol-2-yl)benzamide co-treated with EGF protein co-treated with FGF2 protein] results in increased expression of HES5 mRNA (PMID 34480604)
- [the compound co-treated with 4-(5-benzo(1,3)dioxol-5-yl-4-pyridin-2-yl-1H-imidazol-2-yl)benzamide co-treated with EGF protein co-treated with FGF2 protein] results in increased expression of HMGCS2 mRNA (PMID 34480604)
- [the compound co-treated with 4-(5-benzo(1,3)dioxol-5-yl-4-pyridin-2-yl-1H-imidazol-2-yl)benzamide co-treated with EGF protein co-treated with FGF2 protein] results in increased expression of HOXA1 mRNA (PMID 34480604)
- [the compound co-treated with 4-(5-benzo(1,3)dioxol-5-yl-4-pyridin-2-yl-1H-imidazol-2-yl)benzamide co-treated with EGF protein co-treated with FGF2 protein] results in increased expression of HOXA2 mRNA (PMID 34480604)
- [the compound co-treated with 4-(5-benzo(1,3)dioxol-5-yl-4-pyridin-2-yl-1H-imidazol-2-yl)benzamide co-treated with EGF protein co-treated with FGF2 protein] results in increased expression of HOXA5 mRNA (PMID 34480604)
- [the compound co-treated with 4-(5-benzo(1,3)dioxol-5-yl-4-pyridin-2-yl-1H-imidazol-2-yl)benzamide co-treated with EGF protein co-treated with FGF2 protein] results in increased expression of HOXB3 mRNA (PMID 34480604)
- [the compound co-treated with 4-(5-benzo(1,3)dioxol-5-yl-4-pyridin-2-yl-1H-imidazol-2-yl)benzamide co-treated with EGF protein co-treated with FGF2 protein] results in increased expression of HOXD4 mRNA (PMID 34480604)
- [the compound co-treated with 4-(5-benzo(1,3)dioxol-5-yl-4-pyridin-2-yl-1H-imidazol-2-yl)benzamide co-treated with EGF protein co-treated with FGF2 protein] results in increased expression of HSD3B1 mRNA (PMID 34480604)
- [the compound co-treated with 4-(5-benzo(1,3)dioxol-5-yl-4-pyridin-2-yl-1H-imidazol-2-yl)benzamide co-treated with EGF protein co-treated with FGF2 protein] results in increased expression of IFI44 mRNA (PMID 34480604)
- [the compound co-treated with 4-(5-benzo(1,3)dioxol-5-yl-4-pyridin-2-yl-1H-imidazol-2-yl)benzamide co-treated with EGF protein co-treated with FGF2 protein] results in increased expression of IGFBP7 mRNA (PMID 34480604)
- [the compound co-treated with 4-(5-benzo(1,3)dioxol-5-yl-4-pyridin-2-yl-1H-imidazol-2-yl)benzamide co-treated with EGF protein co-treated with FGF2 protein] results in increased expression of IGHV3 mRNA (PMID 34480604)
- [the compound co-treated with 4-(5-benzo(1,3)dioxol-5-yl-4-pyridin-2-yl-1H-imidazol-2-yl)benzamide co-treated with EGF protein co-treated with FGF2 protein] results in increased expression of IL1R1 mRNA (PMID 34480604)
- [the compound co-treated with 4-(5-benzo(1,3)dioxol-5-yl-4-pyridin-2-yl-1H-imidazol-2-yl)benzamide co-treated with EGF protein co-treated with FGF2 protein] results in increased expression of ISL1 mRNA (PMID 34480604)
- [the compound co-treated with 4-(5-benzo(1,3)dioxol-5-yl-4-pyridin-2-yl-1H-imidazol-2-yl)benzamide co-treated with EGF protein co-treated with FGF2 protein] results in increased expression of KRT6A mRNA (PMID 34480604)
- [the compound co-treated with 4-(5-benzo(1,3)dioxol-5-yl-4-pyridin-2-yl-1H-imidazol-2-yl)benzamide co-treated with EGF protein co-treated with FGF2 protein] results in increased expression of LEF1 mRNA (PMID 34480604)
- [the compound co-treated with 4-(5-benzo(1,3)dioxol-5-yl-4-pyridin-2-yl-1H-imidazol-2-yl)benzamide co-treated with EGF protein co-treated with FGF2 protein] results in increased expression of LUM mRNA (PMID 34480604)
- [the compound co-treated with 4-(5-benzo(1,3)dioxol-5-yl-4-pyridin-2-yl-1H-imidazol-2-yl)benzamide co-treated with EGF protein co-treated with FGF2 protein] results in increased expression of MAFG mRNA (PMID 34480604)
- [the compound co-treated with 4-(5-benzo(1,3)dioxol-5-yl-4-pyridin-2-yl-1H-imidazol-2-yl)benzamide co-treated with EGF protein co-treated with FGF2 protein] results in increased expression of MLIP mRNA (PMID 34480604)
- [the compound co-treated with 4-(5-benzo(1,3)dioxol-5-yl-4-pyridin-2-yl-1H-imidazol-2-yl)benzamide co-treated with EGF protein co-treated with FGF2 protein] results in increased expression of MMP1 mRNA (PMID 34480604)
- [the compound co-treated with 4-(5-benzo(1,3)dioxol-5-yl-4-pyridin-2-yl-1H-imidazol-2-yl)benzamide co-treated with EGF protein co-treated with FGF2 protein] results in increased expression of MPZL1 mRNA (PMID 34480604)
- [the compound co-treated with 4-(5-benzo(1,3)dioxol-5-yl-4-pyridin-2-yl-1H-imidazol-2-yl)benzamide co-treated with EGF protein co-treated with FGF2 protein] results in increased expression of NEUROG2 mRNA (PMID 34480604)
- [the compound co-treated with 4-(5-benzo(1,3)dioxol-5-yl-4-pyridin-2-yl-1H-imidazol-2-yl)benzamide co-treated with EGF protein co-treated with FGF2 protein] results in increased expression of NQO1 mRNA (PMID 34480604)
- [the compound co-treated with 4-(5-benzo(1,3)dioxol-5-yl-4-pyridin-2-yl-1H-imidazol-2-yl)benzamide co-treated with EGF protein co-treated with FGF2 protein] results in increased expression of NR2F1 mRNA (PMID 34480604)
- [the compound co-treated with 4-(5-benzo(1,3)dioxol-5-yl-4-pyridin-2-yl-1H-imidazol-2-yl)benzamide co-treated with EGF protein co-treated with FGF2 protein] results in increased expression of NR2F2 mRNA (PMID 34480604)
- [the compound co-treated with 4-(5-benzo(1,3)dioxol-5-yl-4-pyridin-2-yl-1H-imidazol-2-yl)benzamide co-treated with EGF protein co-treated with FGF2 protein] results in increased expression of OLIG2 mRNA (PMID 34480604)
- [the compound co-treated with 4-(5-benzo(1,3)dioxol-5-yl-4-pyridin-2-yl-1H-imidazol-2-yl)benzamide co-treated with EGF protein co-treated with FGF2 protein] results in increased expression of PDE1A mRNA (PMID 34480604)
- [the compound co-treated with 4-(5-benzo(1,3)dioxol-5-yl-4-pyridin-2-yl-1H-imidazol-2-yl)benzamide co-treated with EGF protein co-treated with FGF2 protein] results in increased expression of RARA mRNA (PMID 34480604)
- [the compound co-treated with 4-(5-benzo(1,3)dioxol-5-yl-4-pyridin-2-yl-1H-imidazol-2-yl)benzamide co-treated with EGF protein co-treated with FGF2 protein] results in increased expression of RBM20 mRNA (PMID 34480604)
- [the compound co-treated with 4-(5-benzo(1,3)dioxol-5-yl-4-pyridin-2-yl-1H-imidazol-2-yl)benzamide co-treated with EGF protein co-treated with FGF2 protein] results in increased expression of RRAD mRNA (PMID 34480604)
- [the compound co-treated with 4-(5-benzo(1,3)dioxol-5-yl-4-pyridin-2-yl-1H-imidazol-2-yl)benzamide co-treated with EGF protein co-treated with FGF2 protein] results in increased expression of SCN2A mRNA (PMID 34480604)
- [the compound co-treated with 4-(5-benzo(1,3)dioxol-5-yl-4-pyridin-2-yl-1H-imidazol-2-yl)benzamide co-treated with EGF protein co-treated with FGF2 protein] results in increased expression of SEMA3C mRNA (PMID 34480604)
- [the compound co-treated with 4-(5-benzo(1,3)dioxol-5-yl-4-pyridin-2-yl-1H-imidazol-2-yl)benzamide co-treated with EGF protein co-treated with FGF2 protein] results in increased expression of SH3BP5 mRNA (PMID 34480604)
- [the compound co-treated with 4-(5-benzo(1,3)dioxol-5-yl-4-pyridin-2-yl-1H-imidazol-2-yl)benzamide co-treated with EGF protein co-treated with FGF2 protein] results in increased expression of SLCO2B1 mRNA (PMID 34480604)
- [the compound co-treated with 4-(5-benzo(1,3)dioxol-5-yl-4-pyridin-2-yl-1H-imidazol-2-yl)benzamide co-treated with EGF protein co-treated with FGF2 protein] results in increased expression of SOX1 mRNA (PMID 34480604)
- [the compound co-treated with 4-(5-benzo(1,3)dioxol-5-yl-4-pyridin-2-yl-1H-imidazol-2-yl)benzamide co-treated with EGF protein co-treated with FGF2 protein] results in increased expression of SOX2 mRNA (PMID 34480604)
- [the compound co-treated with 4-(5-benzo(1,3)dioxol-5-yl-4-pyridin-2-yl-1H-imidazol-2-yl)benzamide co-treated with EGF protein co-treated with FGF2 protein] results in increased expression of SQSTM1 mRNA (PMID 34480604)
- [the compound co-treated with 4-(5-benzo(1,3)dioxol-5-yl-4-pyridin-2-yl-1H-imidazol-2-yl)benzamide co-treated with EGF protein co-treated with FGF2 protein] results in increased expression of SRXN1 mRNA (PMID 34480604)
- [the compound co-treated with 4-(5-benzo(1,3)dioxol-5-yl-4-pyridin-2-yl-1H-imidazol-2-yl)benzamide co-treated with EGF protein co-treated with FGF2 protein] results in increased expression of STMN2 mRNA (PMID 34480604)
- [the compound co-treated with 4-(5-benzo(1,3)dioxol-5-yl-4-pyridin-2-yl-1H-imidazol-2-yl)benzamide co-treated with EGF protein co-treated with FGF2 protein] results in increased expression of TBX2 mRNA (PMID 34480604)
- [the compound co-treated with 4-(5-benzo(1,3)dioxol-5-yl-4-pyridin-2-yl-1H-imidazol-2-yl)benzamide co-treated with EGF protein co-treated with FGF2 protein] results in increased expression of TFAP2A mRNA (PMID 34480604)
- [the compound co-treated with 4-(5-benzo(1,3)dioxol-5-yl-4-pyridin-2-yl-1H-imidazol-2-yl)benzamide co-treated with EGF protein co-treated with FGF2 protein] results in increased expression of TFAP2B mRNA (PMID 34480604)
- [the compound co-treated with 4-(5-benzo(1,3)dioxol-5-yl-4-pyridin-2-yl-1H-imidazol-2-yl)benzamide co-treated with EGF protein co-treated with FGF2 protein] results in increased expression of TF mRNA (PMID 34480604)
- [the compound co-treated with 4-(5-benzo(1,3)dioxol-5-yl-4-pyridin-2-yl-1H-imidazol-2-yl)benzamide co-treated with EGF protein co-treated with FGF2 protein] results in increased expression of TM4SF4 mRNA (PMID 34480604)
- [the compound co-treated with 4-(5-benzo(1,3)dioxol-5-yl-4-pyridin-2-yl-1H-imidazol-2-yl)benzamide co-treated with EGF protein co-treated with FGF2 protein] results in increased expression of TXNRD1 mRNA (PMID 34480604)
- [the compound co-treated with 4-(5-benzo(1,3)dioxol-5-yl-4-pyridin-2-yl-1H-imidazol-2-yl)benzamide co-treated with EGF protein co-treated with FGF2 protein] results in increased expression of UGT2A3 mRNA (PMID 34480604)

Compound: LDN 193189 (MeSH C554430)
